# ACX1, peroxisomal acyl-coenzyme A oxidase 1 (Arabidopsis thaliana)

Lipid-related gene in the LIPID MAPS Proteome Database (LMP009782). Gene ID 827381. UniProt F4JMK8, O65202.

Synonyms: acyl-CoA oxidase 1; ATACX1; DL4405C; FCAALL.119
Summary: Encodes a medium to long-chain acyl-CoA oxidase. Catalyzes the first step of fatty acid beta-oxidation. Involved in jasmonate biosynthesis. Gene expression is induced by wounding, drought stress, abscisic acid, and jasmonate.
Similarity: Belongs to the acyl-CoA oxidase family.
GO function: acyl-CoA dehydrogenase activity (IEA); acyl-CoA oxidase activity (IEA); flavin adenine dinucleotide binding (IEA)
GO process: fatty acid beta-oxidation (IEA)
GO component: peroxisome (IEA)
Domains: Acyl-CoA dehydrogenase/oxidase C-terminal; Acyl-CoA dehydrogenase/oxidase, N-terminal; Acyl-CoA dehydrogenase/oxidase, N-terminal and middle domain; Acyl-CoA oxidase; Acyl-CoA oxidase, C-terminal; Acyl-CoA oxidase/dehydrogenase, central domain; Acyl-coenzyme A oxidase, N-terminal